Type: synthetic organic

Targets:
- regulator of G-protein signaling 4 [RGS4] (inhibitor, inhibition, selective; pIC50 7.3; human; PMID 22368763)
- regulator of G-protein signaling 8 [RGS8] (inhibitor, inhibition; pIC50 4.4; human; PMID 22368763)

Ligand: CCG-203920